A drug

[Efficacy]
Anti-infective (topical)

Name of this drug: Oxychlorosene sodium (USAN)
KEGG drug D05311
Also called: Clorpactin WCS-90 (TN)

[Comment]
Chemical structure group: DG02897

[Cross-references]
CAS: 52906-84-0
PubChem: 47207010
